Capped Intronless Histone pre-mRNA:CBP80:CBP20:SLB (Capped Intronless Histone pre-mRNA:CBP80:CBP20:SLBP [nucleoplasm])
Signalling relations curated in SPIKE. Organism: Homo sapiens.
Generated from Reactome Capped_Intronless_Histone_pre_mRNA_CBP80_CBP20_SLBP__nucleoplasm_1

- Complex with members: SLBP, Cap Binding Complex (CBC)